Details of KEGG pathways of Ras, PI3K-Akt, and MAPK signaling pathway
Exploring the mechanism of Semen Strychni in treating amyotrophic lateral sclerosis based on network pharmacology. Xiaohui Tang, et al. Medicine (Baltimore). 2023 Sep 08;102(36):e35101. PMC10489316, F9

Details of KEGG pathways of Ras, PI3K-Akt, and MAPK signaling pathway. KEGG = Kyoto encyclopedia of genes and genomes.

Candidate Homo sapiens genes, from OCR of the figure and alias matching: MAL, GRB2, RHO, BAD, LAT, CDC42, AR, SHOC2, DAO, RAC1
